Caption: The conventional and branched cross-bridge cycles. (A) A simplified four-state version of the conventional model of the cross-bridge cycle (). In this model, Pi release is coupled to rotation of myosin’s lever arm and the rebinding of Pi to the AM.ADP state reverses this step. (B) Conventional (green) and branched (red) kinetic pathways where the rebinding of Pi to the AM.ADP state causes myosin to dissociate from actin in a postpowerstroke state and complete the release of Pi and ADP and the rebinding to ATP off actin. In this model, the powerstroke is not reversed with the rebinding of Pi to the AM.ADP state. From Walcott et al. (), we can specify all parameters of the green pathway. There are then four free kinetic parameters, boxed and shown in bold for the red pathway.
Paper: Direct Observation of Phosphate Inhibiting the Force-Generating Capacity of a Miniensemble of Myosin Molecules. Edward P. Debold, et al. Biophys J. 2013 Nov 19;105(10):2374-2384. PMC3838733, F1
Pathway figure: The conventional and branched cross-bridge cycles
